Reaction: NADH + H(+) + 5beta-androstane-3,17-dione = 3alpha-hydroxy-5beta-androstan-17-one + NAD(+)
Mass and charge balanced.

The same reaction in each source database:
- KEGG: Etiocholanolone + NAD+ <=> 5beta-Androstane-3,17-dione + NADH + H+
- MetaCyc: 3-alpha-hydroxy-5-beta-androstane-17-one + NAD+ = H+ + 5beta-androstane-3,17-dione + NADH
- Rhea: 3alpha-hydroxy-5beta-androstan-17-one + NAD(+) = 5beta-androstane-3,17-dione + NADH + H(+)
- SABIO-RK: NAD+ + 3alpha-Hydroxy-5beta-androstan-17-one = NADH + H+ + 5beta-Androstane-3,17-dione
- ModelSEED: NAD + Etiocholan-3alpha-ol-17-one = NADH + H+ + 5beta-Androstane-3,17-dione
- ModelSEED: NAD + 3-alpha-hydroxy-5-beta-androstane-17-one = NADH + H+ + 5beta-Androstane-3,17-dione

Names: 3alpha-hydroxy-5beta-androstan-17-one:NAD+ oxidoreductase (B-specific); 3alpha-Hydroxy-5beta-androstan-17-one:NAD+ oxidoreductase (B-specific); (B-specific); 3alpha-Hydroxy-5beta-androstan-17-one:NAD+ oxidoreductase; R04309; 3alpha-hydroxy-5beta-steroid dehydrogenase; 1.1.1.152-RXN.c; 3alpha-hydroxy-5beta-androstane-17-one 3alpha-dehydrogenase; 3alpha-hydroxy-5beta-steroid:NAD+ 3-oxidoreductase; etiocholanolone 3alpha-dehydrogenase; carbonyl reductase (NADPH); 3beta-(or 20alpha)-hydroxysteroid dehydrogenase; 3alpha-hydroxysteroid dehydrogenase (Re-specific); 3alpha-hydroxysteroid 3-dehydrogenase; 3alpha-hydroxysteroid 3-dehydrogenase (Si-specific); 3(or 17)beta-hydroxysteroid dehydrogenase
EC numbers: 1.1.1.152 (3alpha-hydroxy-5beta-androstane-17-one 3alpha-dehydrogenase); 1.1.1.184 (carbonyl reductase (NADPH)); 1.1.1.210 (3beta-(or 20alpha)-hydroxysteroid dehydrogenase); 1.1.1.213 (3alpha-hydroxysteroid dehydrogenase (Re-specific)); 1.1.1.357 (3alpha-hydroxysteroid 3-dehydrogenase); 1.1.1.50 (3alpha-hydroxysteroid 3-dehydrogenase (Si-specific)); 1.1.1.51 (3(or 17)beta-hydroxysteroid dehydrogenase)
Source identifiers: KEGG R04309, MetaCyc 1.1.1.152-RXN, Rhea 10356, SABIO-RK 4008, ModelSEED rxn03000, ModelSEED rxn16859
MetaNetX MNXR148641
